A compound

## Properties
- Formula: C32H43ClN2O9
- Exact mass: 634.2657
- Mol weight: 635.14
- Sequence: 0 Ahb  1 Mtd  2 Mad  3 Mxn  4 Mak  5 Mtd  6 Mtk  7 Man
- Type: PK
- Organism: Actinosynnema pretiosum (subsp. auranticum)
- Gene: 0-2 asmA [UP:Q8KUH3]; 3-4 asmB [UP:Q8KUH4]; 5 asmC [UP:Q8KUF5]; 6-7 asmD [UP:Q8KUF6]

## Reactions
- S-Adenosyl-L-methionine + N-Demethylansamitocin P-3 <=> S-Adenosyl-L-homocysteine + this compound (R09856, EC 2.1.1.-)

## Pathways
- Biosynthesis of ansamycins (map01051)
- Type I polyketide structures (map01052)
- Biosynthesis of secondary metabolites (map01110)

## Classification
- Lipids > PK  Polyketides > PK05 Ansamycins and related polyketides
- Secondary metabolites in pathway maps [br08011.html] > Biosynthetic pathways and modules of secondary metabolites

The compound described above: Ansamitocin P-3
KEGG compound C12045
Also called: Ansamitosin P-3; Antibiotic C15003P3; C15003P3; Maytansinol isobutyrate; 2'-De(acetylmethylamino)-2'-methylmaytansine

## Cross-references
- CAS: 66584-72-3
- PubChem: 14200
- ChEBI: 29515
- LIPIDMAPS: LMPK04000039
- KNApSAcK: C00018269
- J-GLOBAL: J18.568J
